PTMs orchestrate signal integration and fate decisions in CD8+ T cells
Post‐Translational Regulation of CD8+ T Cell Fate and Dysfunction in Tumor Immunity. Zihao Zhou, et al. Adv Sci (Weinh). 2026 Apr;13(21). PMC13073259, F1

PTMs orchestrate signal integration and fate decisions in CD8+ T cells. Antigen recognition by the T cell receptor (TCR) initiates proximal signaling cascades involving LCK and ZAP70, which propagate through PI3K–AKT, NF‐κB, and MAPK pathways to drive CD8+ T cell activation. These signals are dynamically modulated by PTMs, including phosphorylation, acetylation, methylation, ubiquitination, SUMOylation, lactylation, and glycosylation, which collectively regulate protein activity, stability, and interaction networks. In parallel, cytokine cues and metabolic inputs—such as glucose, fatty acids, and lactate—converge on transcription factor networks and chromatin states through PTM‐dependent mechanisms, shaping lineage‐defining, pioneer, and exhaustion‐associated transcriptional programs. PTMs further couple metabolic pathway engagement, including glycolysis, fatty acid oxidation, and oxidative phosphorylation, to effector differentiation, proliferation, and memory formation. Within the tumor microenvironment, chronic antigen stimulation, hypoxia, nutrient limitation, oxidative stress, and immunosuppressive cytokines perturb PTM homeostasis, progressively biasing CD8+ T cells toward dysfunctional and exhausted states characterized by sustained inhibitory receptor expression. Together, PTMs function as a central integrative layer that encodes signaling, metabolic, and environmental information into coordinated transcriptional, epigenetic, and functional outcomes, thereby governing the balance between effector function, memory formation, and exhaustion in CD8+ T cells. Created in https://BioRender.com

Automatic matches of the figure's words to Homo sapiens gene names (unchecked): APC, LCK, LAT, ZAP70, PTMS, CCR7
